Organism: Homo sapiens
Source: CORUM
Cell line: primary fibroblast cells
Purification: electron microscopy; fluorescence microscopy
Reference: PMID 23676277

Subunits (3):
- CHCHD3 (coiled-coil-helix-coiled-coil-helix domain containing 3): MICOS complex subunit MIC19
- IMMT (inner membrane mitochondrial protein): MICOS complex subunit MIC60
- MICOS10 (mitochondrial contact site and cristae organizing system subunit 10): MICOS complex subunit MIC10

Complex: MICOS subcomplex (CHCHD3, IMMT, MICOS10), mitochondrial
MINOS (mitochondrial inner membrane organizing system ) is a Mitofilin-containing protein complex in the inner mitochondrial membrane (IMM) and functions as the major organizer of cristae structure (PMID:25781180).
Synonyms: MICOS subcomplex (MIC10, MIC19, MIC60), mitochondrial; MINOS complex, mitochondrial; MIB subcomplex, mitochondrial
Functions: inner mitochondrial membrane organization; cristae formation; MICOS complex
